Caption: ERK MAPK signalling pathway. The kinase-mediated ERK MAPK signalling is sequentially activated by phosphorylation. ERK1/2 at the terminal kinases in MAPK signalling can translocate to the nucleus to regulate transcription programs, and mediate growth, migration and differentiation. The phosphorylated forms of MEK and ERK are indicated by white circles. Membrane Receptors are presented by grey shapes. Ligands are represented by white triangles. The cytoplasmic receptor is indicated by a thick black arrow. Adapted from (,). SOS, son of sevenless; GRB2, growth factor receptor-binding protein 2; p, phosphorylated.
Paper: ERK/MAPK signalling pathway and tumorigenesis. Yan-Jun Guo, et al. Exp Ther Med. 2020 Mar;19(3):1997-2007. PMC7027163, Figure 2
Pathway figure: ERK MAPK signalling pathway
